Automatic matches of the figure's words to Homo sapiens gene names (unchecked): FPR2, TKTL1, HRAS, KRAS, NRAS, MAP2K1, MAP2K2

Caption: FPR2-mediated Thr394 phosphorylation of MEK2. Binding of WKYMVm to FPR2 triggers both Gi proteins-induced Ras/MEKs/ERKs signaling and ROS-dependent TKRs transactivation. Phosphorylated tyrosines of TKRs elicit Ras/MAPK pathway. Thr394 phosphorylation of MAP2K2 might depend on both signaling cascades.
Paper: Phosphorylation Sites in Protein Kinases and Phosphatases Regulated by Formyl Peptide Receptor 2 Signaling. Maria Carmela Annunziata, et al. Int J Mol Sci. 2020 Jun;21(11):3818. PMC7312799, F6
Pathway figure: FPR2-mediated Thr394 phosphorylation of MEK2
